# Probable phospholipid-transporting ATPase IA (gene ATP8A1, UniProt Q29449, BMDBP00196)

Organism: Bos taurus
Type: enzyme
EC: 7.6.2.1
General function: Inorganic ion transport and metabolism
Specific function: May play a role in the transport of aminophospholipids from the outer to the inner leaflet of various membranes and the maintenance of asymmetric distribution of phospholipids, mainly in secretory vesicles.

## Associated metabolites
Magnesium; ADP; Phosphate